The Syntaxin (Syntaxin) Family (TC 8.A.91)
==========================================

Transporter Classification Database family. Class 8: Accessory Factors Involved in Transport; subclass 8.A: Auxiliary transport proteins.

Syntaxins, Syxs, play roles in hormone and neurotransmitter exocytosis and are potentially involved in docking of synaptic vesicles at presynaptic active zones. During exocytosis, vesicle-associated v-SNARE (synaptobrevin) and target cell-associated t-SNAREs (syntaxin and SNAP-25) assemble into a core trans-SNARE complex. This complex plays a versatile role at various stages of exocytosis ranging from the priming to fusion pore formation and expansion, finally resulting in the release or exchange of the vesicle content (Han et al. 2017). Syntaxins may also mediate Ca2+-regulation of exocytosis in the acrosomal reaction in sperm (Hutt et al. 2005). SNARE proteins (synaptobrevin, SNAP25 and syntaxin), synaptophysin, Ca2+/calmodulin, and members of the synaptotagmin protein family (Syt1, Syt4, Syt7 and Syt11) are involved in the balance and tight coupling of exo-endocytosis in neurons (Xie et al. 2017). Syntaxins regulate many channels and carriers including those listed in TCDB under TC#s 1.A.1.11.3, 1.A.1.11.4, 1.A.1.11.8, 1.A.1.2.13, 1.A.6.1.1 and 2.A.22.1.4 (see these entries) (Saxena et al. 2006). Some syntaxins are listed under family 1.F.1 (see 1.F.1.1.3 and 1.F.1.1.4). Syntaxin 5 (Stx5) in mammals and its ortholog Sed5p in Saccharomyces cerevisiae mediate anterograde and retrograde endoplasmic reticulum (ER)-Golgi trafficking. The TMSs of syntaxin line the fusion pore of Ca2+-triggered exocytosis, and the fusion pore is formed at least in part by a circular arrangement of 5 to 8 Syx TMSs in the plasma membrane (Han et al. 2004).

Syntaxin5, human Stx5 (TC# 8.A.91.1.9) and yeast Sed5p (TC# 8.A.91.1.10), are structurally conserved and are both regulated by interactions with other ER-Golgi SNARE proteins, the Sec1/Munc18-like protein Scfd1/Sly1p and the membrane tethering complexes COG, p115, and GM130. Despite these similarities, yeast Sed5p and mammalian Stx5 are differently recruited to COPII-coated vesicles, and Stx5 interacts with the microtubular cytoskeleton, whereas Sed5p does not. Possibly these different Stx5 interactions contribute to structural differences in ER-Golgi transport between mammalian and yeast cells (Linders et al. 2019).